Reaction: 2-(carboxylatomethyl)-5-oxo-2,5-dihydrofuran-2-ide-3-carboxylate (CHEBI:57976) => 3-carboxy-cis,cis-muconate(3-) (CHEBI:57496)

Catalytic residues:
- Arg197 (Arg196 in PDB 1jof chain A, CATH 2.130.10.10): electrostatic stabiliser, increase nucleophilicity
- Glu213 (Glu212 in PDB 1jof chain A, CATH 2.130.10.10): proton donor
- Arg275 (Arg274 in PDB 1jof chain A, CATH 2.130.10.10): electrostatic stabiliser, increase nucleophilicity
- His149 (His148 in PDB 1jof chain A, CATH 2.130.10.10): proton acceptor

Mechanism proposal 1 (rating 3 of 3): The mechanism is a general acid/base catalysis, where His 148 deprotonates C5 and Glu 212 donates a proton to the C6 carboxylate. This causes a tautomerization to take place forming an eneolate intermediate, stabilized by Arg 274 and 196 via hydrogen bonding. Intramolecular nucleophilic attack from the C6 enolate to C4 via the C=C bond causes the enolate to tautomerize back into a carboxylate and for the 5 member ring to be opened, forming another carboxylate group on C1. The Arg residues act to increase nucleophilicity of the enolate via hydrogen bonding, allowing the product to be formed in this step.
Step 1. His 148 deprotonates C5, simultaneously Glu 212 donates a proton to the C6 carboxylate. This causes a tautomerization to take place forming an eneolate which is stabilized by the Arg residues via hydrogen bonding.
Step 2. Intramolecular nucleophilic attack from the C6 enolate to C4 via the C=C bond causes the enolate to tautomerize back into a carboxylate and for the 5 member ring to be opened, forming another carboxylate group on C1. The Arg residues act to increase nucleophilicity of the enolate via hydrogen bonding.
Chemical components: keto-enol tautomerisation, overall product formed, proton transfer, assisted keto-enol tautomerisation, overall reactant used, rate-determining step, intramolecular nucleophilic substitution
References: (PMID:11937053); (PMID:15301541)

The enzyme is carboxy-cis,cis-muconate cyclase (EC 5.5.1.5), M-CSA entry 542. Reference protein: NCU04071 (P38677) of Neurospora crassa (strain ATCC 24698 / 74-OR23-1A / CBS 708.71 / DSM 1257 / FGSC 987).
Eukaryote 3-carboxy-cis,cis-muconate lactonizing enzyme is an eukaryote muconate lactonizing enzyme(MLE), converting cis,cis-muconates to muconlactones. It is in the class of CyclicMLE among the three classes of muconate lactonizing enzymes. The other 2 classes are bacterial CyclicMLE and bacterial MLE. The three classes of MLE are structurally very different but catalyse an analogous reaction, i.e. convergent functional evolution occurred.
